MRPS14: pathway-derived functional interactions
Reactome functional interaction network. Organism: Homo sapiens.

MRPS14 acts on [catalysis, same complex, shared input] GADD45GIP1, MRPL1, MRPL10, MRPL11, MRPL12, MRPL13, MRPL14, MRPL15, MRPL16, MRPL17, MRPL18, MRPL19, MRPL2, MRPL20, MRPL21, MRPL22, MRPL23, MRPL24, MRPL27, MRPL28, MRPL3, MRPL30, MRPL32, MRPL33, MRPL34, MRPL35, MRPL36, MRPL37, MRPL38, MRPL39, MRPL4, MRPL40, MRPL41, MRPL42, MRPL43, MRPL44, MRPL45, MRPL46, MRPL47, MRPL48, MRPL49, MRPL50, MRPL51, MRPL52, MRPL53, MRPL54, MRPL55, MRPL57, MRPL58, MRPL9, OXA1L.
MRPS14 is functionally linked, without direction, to [same complex, shared input] GFM1, GFM2, MRRF, MTIF2, MTIF3, MTRF1L, TUFM.
MRPS14 is functionally linked, without direction, to [same complex] AURKAIP1, CHCHD1, DAP3, ERAL1, KGD4, MRPS10, MRPS11, MRPS12, MRPS15, MRPS16, MRPS17, MRPS18A, MRPS18B, MRPS18C, MRPS2, MRPS21, MRPS22, MRPS23, MRPS24, MRPS25, MRPS26, MRPS27, MRPS28, MRPS30, MRPS31, MRPS33, MRPS34, MRPS35, MRPS5, MRPS6, MRPS7, MRPS9, PTCD3.